ACADS (Homo sapiens): relations recorded in Recon X
The pairs below are inferred automatically from reactions and complexes. Any citations are for those, not for the pair itself.

ACADS catalyses a step that follows the step catalysed by ACAA2 [PMID 2565344, 3035565, 7649996, 7698750, 7775433, 7923814 and 15 more]; ACADL [PMID 1047780, 2565344, 3035565, 7698750, 8276399, 8973539 and 10 more]; ACADM [PMID 1047780, 2565344, 3035565, 7698750, 8276399, 8973539 and 9 more]; ACADSB [PMID 1047780, 2565344, 3035565, 7698750, 8276399, 8973539 and 9 more]; ACADVL [PMID 2565344, 20195903, 20490924]; ACAT1 [PMID 676035, 2565344, 3035565, 7698750, 8276399, 12359132 and 4 more]; ACOT2 [PMID 2565344, 3035565, 7698750, 8276399, 9153233, 10092594 and 13 more]; ACOT7 [PMID 2565344, 3035565, 7698750, 8276399, 9153233, 10092594 and 13 more]; ACOX1 [PMID 1047780, 2565344, 3035565, 7698750, 8276399, 8973539 and 8 more]; ACSL1 [PMID 2565344, 3035565, 9784915, 10479480, 10675551, 11707336 and 2 more]; ACSL3 [PMID 2565344, 3035565, 9784915, 10479480, 10675551, 11707336 and 2 more]; ACSL4 [PMID 2565344, 3035565, 9784915, 10479480, 10675551, 11707336 and 2 more]; ACSL5 [PMID 2565344, 3035565, 9784915, 10479480, 10675551, 11707336 and 2 more]; ACSM1 [PMID 2565344, 3297476, 11470804, 20195903, 20490924]; ACSS1 [PMID 2565344, 3035565, 7698750, 8276399, 11150295, 12359132 and 2 more]; ADH1A [PMID 2565344, 3035565, 20195903, 20490924]; ADH1B [PMID 2565344, 3035565, 20195903, 20490924]; ADH1C [PMID 2565344, 3035565, 20195903, 20490924]; ADH4 [PMID 2565344, 3035565, 20195903, 20490924]; ADH5 [PMID 2565344, 3035565, 20195903, 20490924]; ADH6 [PMID 2565344, 3035565, 20195903, 20490924]; ADH7 [PMID 2565344, 3035565, 20195903, 20490924]; ALAS1 [PMID 2263504, 2565344, 3035565, 20195903, 20490924]; ALAS2 [PMID 2263504, 2565344, 3035565, 20195903, 20490924]; ALDH6A1 [PMID 1527093, 2565344, 3035565, 7698750, 8276399, 10947204 and 3 more].
ACADS catalyses a step that follows the step catalysed by AOC1 [PMID 2565344, 3035565, 12654921]; BCKDHB [PMID 2565344, 2699399, 3035565, 9665099, 20195903, 20490924]; COASY [PMID 2565344, 3035565, 12654921]; CPT2 [PMID 1528846, 1988962, 2565344, 3035565, 11274214, 20195903 and 1 more]; CRAT [PMID 2565344, 3035565, 3759988, 7698750, 8276399, 11257506 and 5 more]; CS [PMID 2565344, 3035565, 9933076, 16006620, 20195903, 20490924]; ECHS1 [PMID 2565344, 3035565, 7698750, 8188708, 8276399, 11580916 and 5 more]; ENPP1 [PMID 1121274, 1679347, 2565344, 3035565, 3194209, 6378901 and 3 more]; ENTPD1 [PMID 2565344, 3035565, 7592562, 11923312, 11994049, 13163064 and 3 more]; ENTPD3 [PMID 2565344, 3035565, 7592562, 11923312, 11994049, 13163064 and 3 more]; ENTPD8 [PMID 2565344, 3035565, 7592562, 11923312, 11994049, 13163064 and 3 more]; ETFA [PMID 2565344, 3035565, 3170610, 7601336, 7698750, 8276399 and 5 more]; ETFB [PMID 2565344, 3035565, 3170610, 7601336, 7698750, 8276399 and 5 more]; GCAT [PMID 2263504, 2565344, 3035565, 10712613, 20195903, 20490924]; GLYAT [PMID 657530, 2565344, 3035565, 3707752, 10079066, 10903396 and 3 more]; HADH [PMID 2565344, 3035565, 7698750, 8276399, 12359132, 12359260 and 3 more]; HADHB [PMID 1550553, 2565344, 3035565, 3597357, 7649996, 7698750 and 18 more]; HMGCS2 [PMID 2565344, 3035565, 7893153, 20195903, 20490924]; LEFTY1 [PMID 2565344, 12654921]; MCAT [PMID 2565344, 3035565, 12882974, 20195903, 20490924]; MCCC1 [PMID 2565344, 3035565, 7059658, 20195903, 20490924]; MCCC2 [PMID 2565344, 3035565, 7059658, 20195903, 20490924]; MLYCD [PMID 2565344, 3035565, 7698750, 8276399, 12123667, 12359132 and 3 more]; NAGS [PMID 2565344, 3035565, 7126172, 8898873, 12459178, 12594532 and 2 more]; PANK1 [PMID 1121274, 1679347, 2565344, 3035565, 3194209, 6378901 and 3 more].
ACADS catalyses a step that follows the step catalysed by PANK2 [PMID 1121274, 1679347, 2565344, 3035565, 3194209, 6378901 and 3 more]; PANK3 [PMID 1121274, 1679347, 2565344, 3035565, 3194209, 6378901 and 3 more]; PANK4 [PMID 1121274, 1679347, 2565344, 3035565, 3194209, 6378901 and 3 more]; PYCR1 [PMID 2565344, 12654921]; PYCR2 [PMID 2565344, 12654921]; PYCR3 [PMID 2565344, 12654921]; SCD [PMID 2565344, 3035565, 8076640, 9620315, 20195903, 20490924]; SCD5 [PMID 2565344, 3035565, 8076640, 9620315, 20195903, 20490924]; SCP2 [PMID 2565344, 3035565, 7698750, 8276399, 10706581, 12359132 and 4 more]; SDHA [PMID 2565344, 3035565, 6945861, 7698750, 8276399, 12359132 and 4 more]; SDHB [PMID 2565344, 3035565, 6945861, 7698750, 8276399, 12359132 and 4 more]; SDHC [PMID 2565344, 3035565, 6945861, 7698750, 8276399, 12359132 and 4 more]; SDHD [PMID 2565344, 3035565, 6945861, 7698750, 8276399, 12359132 and 4 more]; SDS [PMID 34392, 2565344, 3035565, 6151837, 7696329, 11322891 and 2 more]; SLC25A16 [PMID 2565344, 3035565, 14598172, 20195903, 20490924]; SPR [PMID 1735445, 1988962, 2355017, 2565344, 3035565, 6361812 and 3 more]; SUCLA2 [PMID 2565344, 3035565, 9765291, 13783048, 20195903, 20490924]; SUCLG1 [PMID 2565344, 3035565, 9765291, 13783048, 20195903, 20490924]; SUCLG2 [PMID 2565344, 3035565, 9765291, 13783048, 20195903, 20490924]; TUBA8 [PMID 2565344, 3035565, 8188708, 11580916, 20195903, 20490924].
ACADS catalyses a step that precedes the step catalysed by ACAA1 [PMID 2565344, 3597357, 4062874, 10502673]; ACAA2 [PMID 2565344, 3035565, 3597357, 4062874, 7649996, 7775433 and 13 more]; ACACB [PMID 2565344, 3035565, 10677481, 20195903, 20490924]; ACAD10 [PMID 2565344, 3035565, 7698750, 8276399, 12359132, 12359260 and 1 more]; ACAD11 [PMID 2565344, 3035565, 7698750, 8276399, 12359132, 12359260 and 1 more]; ACAD8 [PMID 2565344, 3035565, 7698750, 8276399, 12359132, 12359260 and 1 more]; ACAD9 [PMID 2565344, 3035565, 7698750, 8276399, 12359132, 12359260 and 1 more]; ACADM [PMID 2565344, 3035565, 7698750, 8276399, 12359132, 12359260 and 3 more]; ACADSB [PMID 2565344, 3035565, 7698750, 8276399, 12359132, 12359260 and 1 more]; ACADVL [PMID 2565344, 3035565, 9510849, 11751554, 20195903, 20490924]; ACAT1 [PMID 676035, 2565344, 3035565, 20195903, 20490924]; ACOT2 [PMID 2565344, 9153233, 10092594, 10578051, 11013297, 16103133 and 1 more]; ACOT7 [PMID 2565344, 9153233, 10092594, 10578051, 11013297, 16103133 and 1 more]; ACOX1 [PMID 7775433, 10407780]; ADH1A [PMID 2565344, 3035565, 20195903, 20490924]; ADH1B [PMID 2565344, 3035565, 20195903, 20490924]; ADH1C [PMID 2565344, 3035565, 20195903, 20490924]; ADH4 [PMID 2565344, 3035565, 20195903, 20490924]; ADH5 [PMID 2565344, 3035565, 20195903, 20490924]; ADH6 [PMID 2565344, 3035565, 20195903, 20490924]; ADH7 [PMID 2565344, 3035565, 20195903, 20490924]; AOC1 [PMID 2565344, 3035565, 12654921]; AUH [PMID 2565344, 3035565, 7558027, 7698750, 8276399, 8824301 and 4 more]; BCKDHA [PMID 9665099, 11013238]; BCKDHB [PMID 9665099, 11013238].
ACADS catalyses a step that precedes the step catalysed by CAT [PMID 1657986, 3755525]; COASY [PMID 12654921]; CRAT [PMID 2565344, 3035565, 3759988, 11257506, 20195903, 20490924]; CS [PMID 2565344, 3035565, 9933076, 16006620, 20195903, 20490924]; DLD [PMID 9665099, 11013238]; ECHDC2 [PMID 2565344, 7558027, 9073515]; ECHS1 [PMID 2565344, 3035565, 3597357, 7558027, 7698750, 8276399 and 9 more]; ENPP1 [PMID 1121274, 1679347, 2565344, 3035565, 3194209, 6378901 and 3 more]; ENTPD1 [PMID 2565344, 3081514]; ENTPD3 [PMID 2565344, 3081514]; ENTPD8 [PMID 2565344, 3081514]; GCAT [PMID 2565344, 3035565, 10712613, 20195903, 20490924]; GLYAT [PMID 10079066, 10903396]; GPX4 [PMID 12427732]; HADH [PMID 20195903, 20490924]; HADHB [PMID 2565344, 3035565, 3597357, 4062874, 7558027, 7649996 and 21 more]; HMGCS2 [PMID 2565344, 3035565, 7893153, 20195903, 20490924]; MYO5B [PMID 2565344, 3597357, 4062874, 10502673]; NAGS [PMID 2565344, 3035565, 7126172, 8898873, 12459178, 12594532 and 2 more]; PANK1 [PMID 1121274, 1679347, 2565344, 3035565, 3194209, 6378901 and 3 more]; PANK2 [PMID 1121274, 1679347, 2565344, 3035565, 3194209, 6378901 and 3 more]; PANK3 [PMID 1121274, 1679347, 2565344, 3035565, 3194209, 6378901 and 3 more]; PANK4 [PMID 1121274, 1679347, 2565344, 3035565, 3194209, 6378901 and 3 more]; PCCA [PMID 2565344, 3460076, 8188292]; PCCB [PMID 2565344, 3460076, 8188292].
ACADS catalyses a step that precedes the step catalysed by PRDX3 [PMID 12427732]; SCP2 [PMID 2565344, 10706581]; SDS [PMID 34392, 2565344, 3035565, 6151837, 7696329, 11322891 and 4 more].
ACADS controls consumption of (4Z,7Z,10Z,13Z,16Z)-docosapentaenoyl-CoA; (4Z,7Z,10Z,13Z,16Z,19Z)-docosahexaenoyl-CoA [PMID 2565344, 3035565]; (5Z,8Z,11Z,14Z,17Z)-icosapentaenoyl-CoA; (6Z,9Z,12Z,15Z)-octadecatetraenoyl-CoA; (E)-hexadec-2-enoyl-CoA(4-); FAD [PMID 2565344, 3035565, 7698750, 8276399, 12359132, 12359260 and 3 more]; all-cis-icosa-8,11,14-trienoyl-CoA; alpha-linolenoyl-CoA; arachidonoyl-CoA(4-) [PMID 2565344, 3035565]; butyryl-CoA(4-) [PMID 2565344, 3597357, 13295225, 20195903, 20490924]; coenzyme A(4-) [PMID 2565344, 3035565, 20195903, 20490924]; gamma-linolenoyl-CoA(4-); icosanoyl-CoA; myristoyl-CoA(4-) [PMID 2565344]; octanoyl-CoA(4-) [PMID 2565344, 3035565]; palmitoyl-CoA(4-) [PMID 2565344, 3035565]; pentanoyl-CoA; propionyl-CoA(4-) [PMID 2565344, 3035565, 7698750, 8276399, 12359132, 12359260 and 1 more]; stearoyl-CoA(4-) [PMID 2565344, 3035565]; trans-2-octadecenoyl-CoA.
ACADS controls production of (5Z,8Z,11Z,14Z,17Z)-icosapentaenoyl-CoA [PMID 2565344, 3035565]; (6Z,9Z,12Z,15Z)-octadecatetraenoyl-CoA; acetyl-CoA(4-) [PMID 2565344, 3035565, 20195903, 20490924]; acryloyl-CoA(4-) [PMID 2565344, 3035565, 7698750, 8276399, 12359132, 12359260 and 1 more]; arachidonoyl-CoA(4-); crotonoyl-CoA(4-) [PMID 2565344, 3597357, 13295225]; gamma-linolenoyl-CoA(4-); hydrogen peroxide; octanoyl-CoA(4-); palmitoyl-CoA(4-) [PMID 2565344, 3035565]; propionyl-CoA(4-) [PMID 2565344]; stearoyl-CoA(4-).
ACADS is in a complex with ACAA2; ECHS1; HADH.